Pathway: urea degradation
Organism: Roseobacter denitrificans (strain ATCC 33942 / OCh 114) (Erythrobacter sp. (strain OCh 114)) (Roseobacter denitrificans)

Class: Nitrogen metabolism

Sub-pathway: CO(2) and NH(3) from urea (urease route)
Step 1 of 1: Urease subunit gamma, gene ureA (RD1_3793), UniProt Q161T2, EC 3.5.1.5
  urea + 2 H2O + H(+) = hydrogencarbonate + 2 NH4(+) [RHEA:20557]
  Location: Cytoplasm
  Evidence for the pathway: by sequence model
Step 1 of 1: Urease subunit beta, gene ureB (RD1_3795), UniProt Q161T1, EC 3.5.1.5
  urea + 2 H2O + H(+) = hydrogencarbonate + 2 NH4(+) [RHEA:20557]
  Location: Cytoplasm
  Evidence for the pathway: by sequence model
Step 1 of 1: Urease subunit alpha, gene ureC (RD1_3800), UniProt Q161S8, EC 3.5.1.5
  urea + 2 H2O + H(+) = hydrogencarbonate + 2 NH4(+) [RHEA:20557]
  Cofactors: Ni cation
  Location: Cytoplasm
  Evidence for the pathway: by sequence model
